MNXR180962: (S,S)-butane-2,3-diol:NAD+ oxidoreductase

Reaction: NADH (MNXM10) + H(+) (MNXM1) + (R)-acetoin (MNXM664) = (S,S)-butane-2,3-diol (MNXM3413) + NAD(+) (MNXM8)
Mass and charge balanced.

The same reaction in each source database:
- ModelSEED rxn35561 ((S,S)-butane-2,3-diol:NAD+ oxidoreductase; R02344): NAD + (S,S)-2,3-Butanediol = NADH + H+ + (R)-Acetoin
